Condensation of Prometaphase Chromosomes

Organism: Homo sapiens
Source: Reactome R-HSA-2514853; GO: mitotic chromosome condensation (GO:0007076)

The condensin I complex is evolutionarily conserved and consists of five subunits: two SMC (structural maintenance of chromosomes) family subunits, SMC2 and SMC4, and three non-SMC subunits, NCAPD2, NCAPH and NCAPG. The stoichiometry of the complex is 1:1:1:1:1 (Hirano and Mitchinson 1994, Hirano et al. 1997, Kimura et al. 2001). SMC2 and SMC4 subunits, shared between condensin I and condensin II, are DNA-dependent ATPases, and condensins are able to introduce positive supercoils into DNA in an ATP-dependent manner (Kimura and Hirano 1997).
Protein levels of condensin subunits are constant during the cell cycle, however condensins are enriched on mitotic chromosomes. Four of the five subunits, SMC4, NCAPD2, NCAPG and NCAPH, are phosphorylated in both mitotic and interphase HeLa cells, but on different sites (Takemoto et al. 2004). CDK1 (CDC2) in complex with CCNB (cyclin B) phosphorylates NCAPD2, NCAPG and NCAPH in mitosis (Kimura et al. 1998, Kimura et al. 2001, Takemoto et al. 2006, Murphy et al. 2008), but other mitotic kinases, such as PLK1 (St-Pierre et al. 2009), and other post-translational modifications, such as acetylation, may also be involved (reviewed by Bazile et al. 2010). Global proteomic analysis of human cell lines has identified N6-acetylation of lysine residues in condensin subunits SMC2, SMC4 and NCAPH (Choudhary et al. 2009). Another high throughput proteomic study showed that condensin I subunits NCAPD2 and NCAPH are phosphorylated upon DNA damage, probably by ATM or ATR kinase (Matsuoka et al. 2007).
As condensin I is cytosolic, it gains access to chromosomes only after the nuclear envelope breakdown at the start of prometaphase (Ono et al. 2004). Condensin I, activated by CDK1-mediated phosphorylation, promotes hypercondensation of chromosomes that were condensed in prophase through the action of condensin II (Hirota et al. 2004). AURKB may also regulate association of condensin I complex with chromatin (Lipp et al. 2007). Protein phosphatase PP2A acts independently of its catalytic activity to target condensin II complex to chromatin, but does not interact with condensin I (Takemoto et al. 2009). Full activation of condensin I requires dephosphorylation of sites modified by CK2 during interphase (Takemoto et al. 2006). Besides being essential for chromosome condensation in mitosis, condensin I may also contribute to cohesin removal from chromosome arms in prometaphase, but the exact mechanism is not known (Hirota et al. 2004).
References, PMID: 15572404, 19481522, 15146063, 20703077, 9160743, 9288743, 19608861, 9774278, 17066080, 7954811, 19915589, 14607834, 18977199, 17525332, 17356064, 11136719

Parent pathway: Mitotic Prometaphase

Steps in order:

Step 1. CK2 phosphorylates condensin I subunits
Reaction: Condensin I + 4 ATP → CK2 Phosphorylated Condensin I + 4 ADP
Compartment: cytosol
Enzyme or catalyst: Casein kinase II, protein serine/threonine kinase activity (EC 2.7.11.-)
Protein levels of condensin subunits are constant during the cell cycle. Four subunits, SMC4, NCAPD2, NCAPG and NCAPH, are phosphorylated in interphase cells (Takemoto et al. 2004) by CK2 i.e. casein kinase II (Takemoto et al. 2006). Except for the phosphorylation of NCAPH subunit on serine residue S570, CK2 phosphorylation sites in condensin I subunits have not been identified. Phosphorylation by CK2 inhibits condensin I-mediated introduction of positive supercoils into DNA and chromatin condensation. Mitotic activation of condensin I involves removal of phosphate groups added by CK2 (Takemoto et al. 2006), but the responsible phosphatase has not been identified.
Where:
  Condensin I = complex of SMC2, NCAPG, NCAPH, NCAPD2, SMC4
  CK2 Phosphorylated Condensin I = complex of SMC2, p-NCAPD2, p-S570-NCAPH, p-NCAPG, p-SMC4
  p-NCAPD2: with O-phospho-L-serine
  p-S570-NCAPH: with O-phospho-L-serine at 570
  p-NCAPG: with O-phospho-L-serine
  p-SMC4: with O-phospho-L-serine
  Casein kinase II = complex of 2 CSNK2B, 2 CSNK2(A1:A1/A1:A2/A2:A2)
  CSNK2(A1:A1/A1:A2/A2:A2) = any of CSNK2A1 dimer, CSNK2A2 dimer, CSNK2A1:CSNK2A2
  CSNK2A1 dimer = complex of 2 CSNK2A1
  CSNK2A2 dimer = complex of 2 CSNK2A2
  CSNK2A1:CSNK2A2 = complex of CSNK2A2, CSNK2A1
References, PMID: 17066080, 14607834
Leads to: step 2

Step 2. Dephosphorylation of CK2-modified condensin I
Reaction: CK2 Phosphorylated Condensin I + 4 H2O → Condensin I + 6 Pi
Compartment: cytosol
Enzyme or catalyst: Unknown Phosphatase, phosphoprotein phosphatase activity (EC 3.1.3.55)
Inhibitory phosphate groups that were added to condensin I subunits by CK2 during interphase have to be removed for full mitotic activation of condensin I (Takemoto et al. 2006). The responsible phosphatase has not been identified.
References, PMID: 17066080
Leads to: step 3

Step 3. CDK1 phosphorylates condensin I
Reaction: Condensin I + 6 ATP → 6 ADP + CDK1 Phosphorylated Condensin I
Compartment: cytosol
Enzyme or catalyst: CCNB1,CCNB2:p-T161-CDK1, cyclin-dependent protein serine/threonine kinase activity (EC 2.7.11.22)
CDK1 (CDC2) in complex with CCNB (cyclin B) phosphorylates condensin I subunits NCAPD2, NCAPG and NCAPH in mitosis (Kimura et al. 2001, Takemoto et al. 2006), but other mitotic kinases may also be involved. CDK1 phosphorylation sites in NCAPH have not been established. NCAPD2 threonine residues T1339, T1384 and T1389 are inferred to be phosphorylated by CDK1 based on homologues sites in Xenopus laevis Ncapd2 (Kimura et al. 1998). NCAPG threonine residues T308 and T332 are phosphorylated by CDK1 in vitro and functionally important. The functional importance of threonine T931, also phosphorylated by CDK1 in vitro, has not been demonstrated (Murphy et al. 2008). Phosphorylation by CDK1 is required for mitotic activation of condensin I and promotes chromosomal binding, introduction of positive supercoils into DNA, and chromatin condensation (Kimura et al. 1998, Kimura et al. 2001, Takemoto et al. 2006).
Where:
  CDK1 Phosphorylated Condensin I = complex of SMC2, p-NCAPH, p-T1339,T1384,T1389-NCAPD2, SMC4, p-T308,T332-NCAPG
  p-NCAPH: with O-phospho-L-threonine
  p-T1339,T1384,T1389-NCAPD2: with O-phospho-L-threonine at 1339, O-phospho-L-threonine at 1384, O-phospho-L-threonine at 1389
  p-T308,T332-NCAPG: with O-phospho-L-threonine at 308, O-phospho-L-threonine at 332
  CCNB1,CCNB2:p-T161-CDK1 = any of CCNB1:p-T161-CDK1, CCNB2:p-T161-CDK1
  CCNB1:p-T161-CDK1 = complex of CCNB1, p-T161-CDK1
  p-T161-CDK1: with O-phospho-L-threonine at 161
  CCNB2:p-T161-CDK1 = complex of CCNB2, p-T161-CDK1
References, PMID: 17066080, 18977199, 11136719, 9774278
Leads to: step 4

Step 4. Phosphorylated condensin I promotes condensation of prometaphase chromosomes
Reaction: Condensed prophase chromosomes → Condensed prometaphase chromosomes
Compartment: cytosol
Activators (+): CDK1 Phosphorylated Condensin I
While condensin II complex (consisting of subunits SMC2, SMC4, NCAPD3, NCAPG2 and NCAPH2), responsible for condensation of chromosomes in prophase (Hirota et al. 2004, Abe et al. 2011), is nuclear, condensin I is cytosolic and gains access to chromosomes only after the nuclear envelope breakdown at the start of prometaphase (Ono et al. 2004). Condensin I, activated by CDK1 phosphorylation (Kimura et al. 1998, Kimura et al. 2001, Takemoto et al. 2006, Murphy et al. 2008), promotes further condensation of chromosomes in prometaphase and metaphase, visible as longitudinal chromosome shortening (Hirota et al. 2004). Besides CDK1-mediated phosphorylation, association of condensin I with chromosomes may be regulated by AURKB (Lipp et al. 2007). In budding yeast, condensin phosphorylation by Cdc2 (CDK1 ortholog) is followed by Cdc5-mediated phosphorylation (Cdc5 is PLK1 ortholog), which is important for the sustained mitotic activity of condensin complex (St-Pierre et al. 2009). Phosphorylation by PLK1 is also important for the activation of human condensin II complex (Abe et al. 2011).
References, PMID: 15572404, 17066080, 19481522, 15146063, 21498573, 18977199, 17356064, 11136719, 9774278

Genes (11): CCNB1, CCNB2, CDK1, CSNK2A1, CSNK2A2, CSNK2B, NCAPD2, NCAPG, NCAPH, SMC2, SMC4